dihydroorotate dehydrogenase electron transfer subunit
KEGG ortholog K02823
Symbol: pyrDII

Reactions catalysed:
  (S)-Dihydroorotate + NAD+ <=> Orotate + H+ + NADH (R01869)

Pathways:
  Pyrimidine metabolism (map00240)
  Metabolic pathways (map01100)
  Biosynthesis of cofactors (map01240)

Genes in model organisms:
  Bacillus subtilis subsp. subtilis 168: pyrK

Cross-references:
  COG: COG0543

References:
  Kahler AE and Switzer RL. Identification of a novel gene of pyrimidine nucleotide biosynthesis, pyrDII, that is required for dihydroorotate dehydrogenase activity in Bacillus subtilis. J Bacteriol 178:5013-6 (1996) PMID:8759868
